MNXR182571: Dehydropeptidase II

Reaction: N-acetyl-L-glutamate + H(+) + H2O = L-threonine + pyruvate
Mass and charge balanced.
EC numbers: 3.5.1.14 (N-acyl-aliphatic-L-amino acid amidohydrolase)

The same reaction in each source database:
- ModelSEED rxn38866 (Dehydropeptidase II; AMINOACYLASE-RXN.c.chlamyexp.ACETYL-GLU_PYRUVATE_THR; Acylase I; Aminoacylase; Aminoacylase I; Benzamidase; Hippuricase; Histozyme): H2O + H+ + N-Acetyl-L-glutamate = Pyruvate + L-Threonine
